Sites of complement pathway dysregulation
Kidney Disease Caused by Dysregulation of the Complement Alternative Pathway: An Etiologic Approach. An S. De Vriese, et al. J Am Soc Nephrol. 2015 Dec;26(12):2917-2929. PMC4657846, F6

Sites of complement pathway dysregulation. (A) Loss of CFH inhibition. Deficiency or dysfunction of CFH results in excessive generation of C3b, because the AP C3 convertase continuously produces C3b that is not degraded. (B) CFH deregulation. Abnormal CFHR proteins with higher affinity outcompete CFH, resulting in less inhibition of the C3 convertase and excessive generation of C3b. (C) Stabilization of the C3 convertase. Hyperfunctional C3 results in excessive generation of C3b, despite normal function of the regulatory mechanisms. (D) Impaired inactivation of C3b to iC3b. Deficiency or dysfunction of CFI or MCP impairs degradation of C3b, resulting in increased levels of C3b.

Candidate Homo sapiens genes, from OCR of the figure and alias matching: CFH, C3, CFI
